MNXR138247: 2,3-diketo-5-methylthio-1-phosphopentane degradation reaction 2

Reaction: 5-methylsulfanyl-2,3-dioxopentyl phosphate (MNXM162358) + O2 (MNXM735438) + H2O (WATER) = 2 H(+) (MNXM1) + formate (MNXM39) + CO (MNXM726637) + 3-(methylsulfanyl)propanoate (MNXM727957) + phosphate (MNXM9)
Mass and charge balanced.

The same reaction in each source database:
- BiGG DKMPPD2_cho (2,3-diketo-5-methylthio-1-phosphopentane degradation reaction 2): Formate + 2 H+ + Phosphate + Carbon monoxide + 3-(methylthio)propionate = H2O H2O + O2 O2 + 2,3-diketo-5-methylthio-1-phosphopentane
